# UDP-2-acetamido-2,6-dideoxy-beta-L-arabino-hexos-4-ulose <=> UDP-2-acetamido-4-dehydro-2,6-dideoxyglucose
KEGG reaction R12554

[Equation]
UDP-2-acetamido-2,6-dideoxy-beta-L-arabino-hexos-4-ulose <=> UDP-2-acetamido-4-dehydro-2,6-dideoxyglucose

[Compounds]
  UDP-2-acetamido-4-dehydro-2,6-dideoxyglucose (C04613, C17H25N3O16P2)
  UDP-2-acetamido-2,6-dideoxy-beta-L-arabino-hexos-4-ulose (C19823, C17H25N3O16P2)

[Substrate-product pairs]
  UDP-2-acetamido-4-dehydro-2,6-dideoxyglucose / UDP-2-acetamido-2,6-dideoxy-beta-L-arabino-hexos-4-ulose (RC01518)

[Enzymes]
  (EC 5.1.3.-)

[Comment]
  5-epimerase
